Curated chemical-gene interactions, Comparative Toxicogenomics Database
Organism: Rattus norvegicus

The compound results in decreased expression of mRNA:
- Fgf2 (PMID 11264663)

The compound results in increased expression of mRNA:
- Fgf2 (PMID 11264663)

The compound results in increased expression of protein:
- Fgf2 (PMID 11264663)

Compound: E 5842 (MeSH C117757)
